MNXR201218: reaction in the MetaNetX namespace

Reaction: N-amidino-(2R)-hydroxypyrrolidine (MNXM1373084) + NH4(+) (MNXM729302) + H2O2 (MNXM732620) = agmatine (MNXM328) + O2 (MNXM735438) + H2O (WATER)
Mass and charge balanced.

The same reaction in each source database:
- Rhea 69160: agmatine + O2 + H2O = N-amidino-(2R)-hydroxypyrrolidine + H2O2 + NH4(+)
